Reactions with no subsystem in Pseudomonas putida (part 4 of 5)
Subsystem of Puchalka2008 - Genome-scale metabolic network of Pseudomonas putida (iJP815) (BioModels MODEL1507180044), a genome-scale metabolic model of Pseudomonas putida. It holds 803 reactions and 658 genes.

462. ATP:CMP phosphotransferase (RR00910)
   ATP + dCMP <=> ADP + dCDP  (cytosol)
   Genes: PP1771

463. ATP:nucleoside-diphosphate phosphatransferase (RR01290)
   ATP + dCDP <=> ADP + dCTP  (cytosol)
   Genes: PP0849

464. dCTP aminohydrolase (IR01289)
   H2O + H+ + dCTP => dUTP + NH4+  (cytosol)
   Genes: PP1100

465. ATP:nucleoside-diphosphate phosphatransferase (RR01295)
   ATP + dUDP <=> ADP + dUTP  (cytosol)
   Genes: PP0849

466. dUTP nucleotidohydrolase (IR01157)
   H2O + dUTP => Pyrophosphate + H+ + dUMP  (cytosol)
   Genes: PP5286

467. ATP:dTMP phosphotransferase (RR01155)
   ATP + dUMP <=> ADP + dUDP  (cytosol)
   Genes: PP1593

468. dUMP + H2O >=< Deoxyuridine + Orthophosphate (IR01159)
   H2O + dUMP => Orthophosphate + Deoxyuridine  (cytosol)
   Genes: PP1414 or PP1620 or PP2531

469. TRDR (IR04369)
   NADPH + H+ + Oxidized thioredoxin => NADP+ + Reduced thioredoxin  (cytosol)
   Genes: PP0786

470. RNDR1 (IR04340)
   ADP + Reduced thioredoxin => H2O + dADP + Oxidized thioredoxin  (cytosol)
   Genes: PP1179 and PP1177

471. ATP:AMP phosphotransferase (RR03698)
   ATP + dAMP <=> ADP + dADP  (cytosol)
   Genes: PP1506

472. phosphoadenylyl-sulfate reductase (thioredoxin) (IR04302)
   3'-Phosphoadenylyl sulfate + Reduced thioredoxin => Adenosine 3',5'-bisphosphate + 2 H+ + Sulfite + Oxidized thioredoxin  (cytosol)
   Genes: PP2328

473. Adenosine 3',5'-bisphosphate 3'(2')-phosphohydrolase (IR03510)
   H2O + Adenosine 3',5'-bisphosphate => Orthophosphate + AMP  (cytosol)

474. RNDR4 (IR04342)
   UDP + Reduced thioredoxin => H2O + dUDP + Oxidized thioredoxin  (cytosol)
   Genes: PP1179 and PP1177

475. RNDR2 (IR04341)
   GDP + Reduced thioredoxin => H2O + dGDP + Oxidized thioredoxin  (cytosol)
   Genes: PP1179 and PP1177

476. ATP:(d)GMP phosphotransferase (RR01147)
   ATP + dGMP <=> ADP + dGDP  (cytosol)
   Genes: PP5296

477. dodecanoyl-[acyl-carrier-protein]:malonyl-[acyl-carrier-protein] C-acyltransferase (decarboxylating) (IR04318)
   NADPH + 2 H+ + Dodecanoyl-ACP (n-C12:0ACP) + Malonyl-[acyl-carrier protein] => NADP+ + CO2 + R-3-hydroxy-myristoyl-ACP + acyl carrier protein  (cytosol)
   Genes: PP1916 or PP4545 or PP2795 or PP3553 or PP3303 or PP4379 or PP4175

478. (3R)-3-Hydroxymyristoyl-[acyl-carrier-protein] hydro-lyase (IR09651)
   R-3-hydroxy-myristoyl-ACP => H2O + Tetradecenoyl-ACP (n-C14:1ACP)  (cytosol)
   Genes: PP2795 or PP3553

479. Myristoyl-[acyl-carrier protein] synthase (IR09644)
   NADH + H+ + Tetradecenoyl-ACP (n-C14:1ACP) => NAD+ + Myristoyl-ACP (n-C14:0ACP)  (cytosol)
   Genes: PP2795 or PP3553

480. Tetradecanoyl-[acyl-carrier-protein]:malonyl-[acyl-carrier-protein]  C-acyltransferase (IR09680)
   H+ + Malonyl-[acyl-carrier protein] + Myristoyl-ACP (n-C14:0ACP) => CO2 + acyl carrier protein + 3-Oxohexadecanoyl-[acyl-carrier protein]  (cytosol)
   Genes: PP1916 or PP4545 or PP2795 or PP3553 or PP3303 or PP4379 or PP4175

481. (3R)-3-Hydroxyhexadecanoyl-[acyl-carrier-protein]:NADP+ oxidoreductase (IR09681)
   NADPH + H+ + 3-Oxohexadecanoyl-[acyl-carrier protein] => NADP+ + R-3-hydroxy-hexadecanoyl-ACP  (cytosol)
   Genes: PP1914 or PP2795 or PP0581 or PP2540 or PP3553 or PP2783

482. (3R)-3-Hydroxyhexadecanoyl-[acyl-carrier-protein] hydro-lyase (IR09682)
   R-3-hydroxy-hexadecanoyl-ACP => H2O + Hexadecenoyl-ACP (n-C16:1ACP)  (cytosol)
   Genes: PP2795 or PP3553

483. Palmitoyl-[acyl-carrier protein] synthase (IR09683)
   NADH + H+ + Hexadecenoyl-ACP (n-C16:1ACP) => NAD+ + Palmitoyl-ACP (n-C16:0ACP)  (cytosol)
   Genes: PP2795 or PP3553

484. Hexadecanoyl-[acyl-carrier-protein]:malonyl-[acyl-carrier-protein]  C-acyltransferase (IR09684)
   H+ + Malonyl-[acyl-carrier protein] + Palmitoyl-ACP (n-C16:0ACP) => CO2 + acyl carrier protein + 3-Oxooctadecanoyl-[acyl-carrier protein]  (cytosol)
   Genes: PP1916 or PP4545 or PP2795 or PP3553 or PP3303 or PP4379 or PP4175

485. (3R)-3-Hydroxyhexadecanoyl-[acyl-carrier-protein]:NADP+ oxidoreductase (IR09685)
   NADPH + H+ + 3-Oxooctadecanoyl-[acyl-carrier protein] => NADP+ + R-3-hydroxy-octadecanoyl-ACP  (cytosol)
   Genes: PP1914 or PP2795 or PP0581 or PP2540 or PP3553 or PP2783

486. (3R)-3-Hydroxyoctadecanoyl-[acyl-carrier-protein] hydro-lyase (IR09686)
   R-3-hydroxy-octadecanoyl-ACP => H2O + Octadecenoyl-ACP (n-C18:1ACP)  (cytosol)
   Genes: PP2795 or PP3553

487. Octadecanoyl-[acyl-carrier protein] synthase (IR09687)
   NADH + H+ + Octadecenoyl-ACP (n-C18:1ACP) => NAD+ + Octadecanoyl-ACP  (cytosol)
   Genes: PP2795 or PP3553

488. (3R)-3-Hydroxydecanoyl-[acyl-carrier-protein]-3,4-hydro-lyase (IR09688)
   (R)-3-Hydroxydecanoyl-[acyl-carrier protein] => H2O + cis-3-Decenoyl-[acyl-carrier protein]  (cytosol)
   Genes: PP2795 or PP3553

489. cis-3-Decenoyl-[acyl-carrier protein]:malonyl-[acyl-carrier-protein] C-acyltransferase (IR09689)
   H+ + Malonyl-[acyl-carrier protein] + cis-3-Decenoyl-[acyl-carrier protein] => CO2 + acyl carrier protein + cis-3-oxo-dodec-5-enoyl-ACP  (cytosol)
   Genes: PP1916 or PP4545 or PP2795 or PP3553 or PP3303 or PP4379 or PP4175

490. (3R)-3-Hydroxy-cis-dodec-5-enoyl-[acyl-carrier-protein]:NADP+ oxidoreductase (IR09690)
   NADPH + H+ + cis-3-oxo-dodec-5-enoyl-ACP => NADP+ + R-3-hydroxy-(5Z)-dodecenoyl-ACP  (cytosol)
   Genes: PP1914 or PP2795 or PP0581 or PP2540 or PP3553 or PP2783

491. (3R)-3-Hydroxy-cis-dodec-5-enoyl-[acyl-carrier-protein] hydro-lyase (IR09691)
   R-3-hydroxy-(5Z)-dodecenoyl-ACP => H2O + trans,cis-Dodec-2,5-dienoyl-acp  (cytosol)
   Genes: PP2795 or PP3553

492. trans,cis-Dodec-2,5-dienoyl-acp 2-reductase (IR09692)
   NADH + H+ + trans,cis-Dodec-2,5-dienoyl-acp => NAD+ + cis-5-dodecenoyl-acp  (cytosol)
   Genes: PP2795 or PP3553

493. cis-5-dodecenoyl-[acyl-carrier protein]:malonyl-[acyl-carrier-protein] C-acyltransferase (IR09693)
   H+ + Malonyl-[acyl-carrier protein] + cis-5-dodecenoyl-acp => CO2 + acyl carrier protein + cis-3-oxo-tetradec-7-enoyl-ACP  (cytosol)
   Genes: PP1916 or PP4545 or PP2795 or PP3553 or PP3303 or PP4379 or PP4175

494. (3R)-3-Hydroxy-cis-tetradec-7-enoyl-[acyl-carrier-protein]:NADP+ oxidoreductase (IR09694)
   NADPH + H+ + cis-3-oxo-tetradec-7-enoyl-ACP => NADP+ + R-3-hydroxy-(7Z)-tetradecenoyl-ACP  (cytosol)
   Genes: PP1914 or PP2795 or PP0581 or PP2540 or PP3553 or PP2783

495. (3R)-3-Hydroxy-cis-tetradec-7-enoyl-[acyl-carrier-protein] hydro-lyase (IR09695)
   R-3-hydroxy-(7Z)-tetradecenoyl-ACP => H2O + trans,cis-tetradec-2,7-dienoyl-acp  (cytosol)
   Genes: PP2795 or PP3553

496. trans,cis-tetradec-2,7-dienoyl-acp 2-reductase (IR09696)
   NADH + H+ + trans,cis-tetradec-2,7-dienoyl-acp => NAD+ + cis-7-tetradecenoyl-acp  (cytosol)
   Genes: PP2795 or PP3553

497. cis-7-tetradecenoyl-[acyl-carrier protein]:malonyl-[acyl-carrier-protein] C-acyltransferase (IR09697)
   Malonyl-[acyl-carrier protein] + cis-7-tetradecenoyl-acp => CO2 + H+ + acyl carrier protein + cis-3-oxo-hexadec-9-enoyl-ACP  (cytosol)
   Genes: PP1916 or PP4545 or PP2795 or PP3553 or PP3303 or PP4379 or PP4175

498. (3R)-3-Hydroxy-cis-hexadec-9-enoyl-[acyl-carrier-protein]:NADP+ oxidoreductase (IR09698)
   NADPH + H+ + cis-3-oxo-hexadec-9-enoyl-ACP => NADP+ + R-3-hydroxy-(9Z)-hexadecenoyl-ACP  (cytosol)
   Genes: PP1914 or PP2795 or PP0581 or PP2540 or PP3553 or PP2783

499. (3R)-3-Hydroxy-cis-hexadec-9-enoyl-[acyl-carrier-protein] hydro-lyase (IR09699)
   R-3-hydroxy-(9Z)-hexadecenoyl-ACP => H2O + trans,cis-hexadec-2,9-dienoyl-acp  (cytosol)
   Genes: PP2795 or PP3553

500. trans,cis-hexadec-2,9-dienoyl-acp 2-reductase (IR09700)
   NADH + H+ + trans,cis-hexadec-2,9-dienoyl-acp => NAD+ + cis-9-hexadecenoyl-acp  (cytosol)
   Genes: PP2795 or PP3553

501. cis-9-hexadecenoyl-[acyl-carrier protein]:malonyl-[acyl-carrier-protein] C-acyltransferase (IR09701)
   H+ + Malonyl-[acyl-carrier protein] + cis-9-hexadecenoyl-acp => CO2 + acyl carrier protein + cis-3-oxo-oxadec-11-enoyl-ACP  (cytosol)
   Genes: PP1916 or PP4545 or PP2795 or PP3553 or PP3303 or PP4379 or PP4175

502. (3R)-3-Hydroxy-cis-octadec-11-enoyl-[acyl-carrier-protein]:NADP+ oxidoreductase (IR09702)
   NADPH + H+ + cis-3-oxo-oxadec-11-enoyl-ACP => NADP+ + R-3-hydroxy-(11Z)-octadecenoyl-ACP  (cytosol)
   Genes: PP1914 or PP2795 or PP0581 or PP2540 or PP3553 or PP2783

503. (3R)-3-Hydroxy-cis-octadec-11-enoyl-[acyl-carrier-protein] hydro-lyase (IR09703)
   R-3-hydroxy-(11Z)-octadecenoyl-ACP => H2O + trans,cis-octadec-2,11-dienoyl-acp  (cytosol)
   Genes: PP2795 or PP3553

504. trans,cis-octadec-2,11-dienoyl-acp 2-reductase (IR09704)
   NADH + H+ + trans,cis-octadec-2,11-dienoyl-acp => NAD+ + cis-11-octadecenoyl-acp  (cytosol)
   Genes: PP2795 or PP3553

505. (3R)-3-Hydroxytetradecanoyl-[acyl-carrier-protein]:NADP+ oxidoreductase (IR09653)
   NADPH + H+ + 3-Oxotetradecanoyl-[acyl-carrier protein] => NADP+ + R-3-hydroxy-myristoyl-ACP  (cytosol)
   Genes: PP1914 or PP2795 or PP0581 or PP2540 or PP3553 or PP2783

506. Precorrin-6Y:NADP+ oxidoreductase (R) (IR07023)
   NADPH + H+ + Precorrin 6X => NADP+ + Precorrin 6Y  (cytosol)
   Genes: PP4832

507. 3-Dimethylubiquinonol 3-methyltransferase (IR04300)
   S-Adenosyl-L-methionine + 2-Octaprenyl-3-methyl-5-hydroxy-6-methoxy-1,4-benzoquinol => S-Adenosyl-L-homocysteine + H+ + Ubiquinol-8  (cytosol)
   Genes: PP1765

508. S-Adenosyl-L-methionine carboxy-lyase (IR03500)
   S-Adenosyl-L-methionine + H+ => CO2 + S-Adenosylmethioninamine  (cytosol)

509. S-Adenosylmethioninamine:putrescine 3-aminopropyltransferase (IR03784)
   Putrescine + S-Adenosylmethioninamine => H+ + 5'-Methylthioadenosine + Spermidine  (cytosol)

510. Methylthioadenosine methylthioribohydrolase (IR03651)
   H2O + 5'-Methylthioadenosine => Adenine + 5-Methylthio-D-ribose  (cytosol)
   Genes: PP3254

511. ATP:S5-methyl-5-thio-D-ribose 1-phosphotransferase (IR02305)
   ATP + 5-Methylthio-D-ribose => ADP + H+ + 5-Methylthio-D-ribose 1-phosphate  (cytosol)

512. 5-Methylthio-5-deoxy-D-ribose-1-phosphate ketol-isomerase (RR02464)
   5-Methylthio-D-ribose 1-phosphate <=> 5-Methylthio-5-deoxy-D-ribulose 1-phosphate  (cytosol)
   Genes: PP1766

513. MDRPD (IR04238)
   5-Methylthio-5-deoxy-D-ribulose 1-phosphate => H2O + 2,3-diketo5-methylthio-1-phosphopentane  (cytosol)

514. DKMPPD (IR04240)
   H2O + Oxygen + 2,3-diketo5-methylthio-1-phosphopentane => Orthophosphate + Formate + 2 H+ + 2-keto-4-methylthiobutyrate  (cytosol)

515. S-Adenosyl-L-methionine:8-amino-7-oxononanoate aminotransferase (IR01841)
   S-Adenosyl-L-methionine + 8-Amino-7-oxononanoate => 7,8-Diaminononanoate + S-Adenosyl-4-methylthio-2-oxobutanoate  (cytosol)
   Genes: PP4984

516. 7,8-Diaminononanoate:carbon-dioxide cyclo-ligase (IR01805)
   ATP + CO2 + 7,8-Diaminononanoate => ADP + Orthophosphate + 3 H+ + Dethiobiotin  (cytosol)
   Genes: PP0366

517. Dethiobiotin:sulfur sulfurtransferase (IR00700)
   Sulfur + Dethiobiotin => 2 H+ + Biotin  (cytosol)
   Genes: PP0362

518. Biotin:CoA ligase (AMP-forming) (IR00696)
   ATP + H+ + Biotin => Pyrophosphate + Biotinyl-5'-AMP  (cytosol)
   Genes: PP0437

519. uroporphyrinogen methyltransferase (IR04287)
   2 S-Adenosyl-L-methionine + Uroporphyrinogen III => 2 S-Adenosyl-L-homocysteine + H+ + Sirohydrochlorin  (cytosol)
   Genes: PP0188 or PP3999 or PP2090

520. S-adenosylmethione:2-demethylmenaquinone methyltransferase (IR04289)
   S-Adenosyl-L-methionine + 2-Demethylmenaquinone 8 => S-Adenosyl-L-homocysteine + H+ + Menaquinone 8  (cytosol)
   Genes: PP5011

521. IR02607
   S-Adenosyl-L-methionine + 2-Octaprenyl-6-methoxy-1,4-benzoquinone => S-Adenosyl-L-homocysteine + H+ + 2-Octaprenyl-3-methyl-6-methoxy-1,4-benzoquinone  (cytosol)
   Genes: PP5011

522. 2-Octaprenyl-3-methyl-6-methoxy-1,4-benzoquinol hydroxylase (IR08933)
   Oxygen + 2 2-Octaprenyl-3-methyl-6-methoxy-1,4-benzoquinone => 2 2-Octaprenyl-3-methyl-5-hydroxy-6-methoxy-1,4-benzoquinol  (cytosol)
   Genes: PP5197

523. 2-Octaprenyl-6-hydroxyphenol + S-Adenosyl-L-methionine >=<2-Octaprenyl-6-methoxyphenol + S-Adenosyl-L-homocysteine (IR02605)
   S-Adenosyl-L-methionine + 2-Octaprenyl-6-hydroxyphenol => S-Adenosyl-L-homocysteine + H+ + 2-Octaprenyl-6-methoxyphenol  (cytosol)
   Genes: PP1765

524. 2-octaprenyl-6-methoxyphenol hydroxylase (IR02606)
   NADPH + Oxygen + H+ + 2-Octaprenyl-6-methoxyphenol => H2O + NADP+ + 2-Octaprenyl-6-methoxy-1,4-benzoquinone  (cytosol)
   Genes: PP5199

525. Adenosine aminohydrolase (IR03708)
   H2O + H+ + Adenosine => Inosine + NH4+  (cytosol)
   Genes: PP0591

526. Adenosine ribohydrolase (IR00791)
   H2O + Adenosine => D-Ribose + Adenine  (cytosol)
   Genes: PP2460

527. Xanthine:NAD+ oxidoreductase (IR00984)
   H2O + NAD+ + Hypoxanthine => NADH + H+ + Xanthine  (cytosol)
   Genes: PP4279 and PP4278

528. N2-Succinyl-L-glutamate 5-semialdehyde:NAD+ oxidoreductase (RR04170)
   H2O + NAD+ + N2-Succinyl-L-glutamate 5-semialdehyde <=> NADH + 2 H+ + N2-Succinyl-L-glutamate  (cytosol)
   Genes: PP4478

529. N2-Succinyl-L-glutamate + H2O >=< L-Glutamate + Succinate (IR00222)
   H2O + N2-Succinyl-L-glutamate => L-Glutamate + Succinate  (cytosol)
   Genes: PP4475

530. L-Arginine iminohydrolase (IR00296)
   H2O + L-Arginine => L-Citrulline + NH4+  (cytosol)
   Genes: PP1001

531. L-Arginine carboxy-lyase (IR00307)
   L-Arginine + H+ => CO2 + Agmatine  (cytosol)
   Genes: PP0567

532. Agmatine amidinohydrolase (IR03609)
   H2O + Agmatine => Urea + Putrescine  (cytosol)
   Genes: PP2196 or PP4523

533. Urea amidohydrolase (IR00095)
   H2O + 2 H+ + Urea => CO2 + 2 NH4+  (cytosol)
   Genes: PP2844 and PP2843 and PP2845

534. L-Ornithine ammonia-lyase(cyclizing) (IR00374)
   L-Ornithine => L-Proline + NH4+  (cytosol)
   Genes: PP4431 or PP3190 or PP3533

535. L-Proline:NADP+ 5-oxidoreductase (RR00795)
   NADP+ + L-Proline <=> NADPH + 2 H+ + (S)-1-Pyrroline-5-carboxylate  (cytosol)
   Genes: PP5095

536. L-Glutamate 5-semialdehyde >=< (S)-1-Pyrroline-5-carboxylate + H2O (RR01903)
   L-Glutamate 5-semialdehyde <=> H2O + H+ + (S)-1-Pyrroline-5-carboxylate  (cytosol)

537. Ornithine Decarboxylase (IR08934)
   L-Ornithine + H+ => CO2 + Putrescine  (cytosol)
   Genes: PP0864

538. 3-Oxopropanoate:NAD+ oxidoreductase (decarboxylating,CoA-acetylating) (IR00406)
   NAD+ + CoA + 3-Oxopropanoate => NADH + CO2 + Acetyl-CoA  (cytosol)
   Genes: PP0597 or PP4667

539. Succinate-semialdehyde:NADP+ oxidoreductase (IR00414)
   H2O + NADP+ + Succinate semialdehyde => NADPH + Succinate + 2 H+  (cytosol)
   Genes: PP4422 or PP2488 or PP0213

540. L-Alanine racemase (RR00214)
   L-Alanine <=> D-Alanine  (cytosol)
   Genes: PP3722 or PP5269

541. D-alanine-D-alanine ligase (RR08885)
   ATP + 2 D-Alanine <=> ADP + Orthophosphate + H+ + D-Alanyl-D-alanine  (cytosol)
   Genes: PP1339 or PP4346

542. UDP-N-acetylmuramoyl-L-alanyl-D-glutamyl-L-lysine:alanyl-D-alanineligase (ADP-forming) (IR02503)
   ATP + D-Alanyl-D-alanine + UDP-N-acetylmuramoyl-L-alanyl-D-glutamyl-L-lysine => ADP + Orthophosphate + H+ + UDP-N-acetylmuramoyl-L-alanyl-D-glutamyl-L-lysyl-D-alanyl-D-alanine  (cytosol)
   Genes: PP1333

543. UDP-N-acetylmuramoyl-L-alanyl-D-glutamyl-L-lysine:alanyl-D-alanineligase (ADP-forming) (IR02504)
   ATP + D-Alanyl-D-alanine + UDP-N-acetylmuramoyl-L-alanyl-gamma-D-glutamyl-L-lysine => ADP + Orthophosphate + H+ + UDPMurAc(oyl-L-Ala-D-gamma-Glu-L-Lys-D-Ala-D-Ala)  (cytosol)
   Genes: PP1333

544. 6-Carboxyhexanoyl-CoA:L-alanine C-carboxyhexanoyltransferase(decarboxylating) (IR01826)
   L-Alanine + H+ + 6-Carboxyhexanoyl-CoA => CoA + CO2 + 8-Amino-7-oxononanoate  (cytosol)
   Genes: PP0363

545. (S)-Hydroxydecanoyl-CoA hydro-lyase (RR04090)
   (S)-Hydroxydecanoyl-CoA <=> H2O + trans-Dec-2-enoyl-CoA  (cytosol)
   Genes: PP2136 or PP3283 or PP3491 or PP2217 or PP4066 or PP1412 or PP1845 or PP4030

546. D-Glucitol:NAD+ 2-oxidoreductase (RR00540)
   NAD+ + D-Sorbitol <=> NADH + H+ + D-Fructose  (cytosol)
   Genes: PP0552

547. 2'-Deoxyadenosine 5'-monophosphate phosphohydrolase (RR01145)
   H2O + dAMP <=> Orthophosphate + Deoxyadenosine  (cytosol)
   Genes: PP1414 or PP1620 or PP2531

548. Deoxyadenosine aminohydrolase (IR01474)
   H2O + H+ + Deoxyadenosine => NH4+ + Deoxyinosine  (cytosol)
   Genes: PP0591

549. (S)-3-Hydroxytetradecanoyl-CoA hydro-lyase (RR04086)
   (S)-3-Hydroxytetradecanoyl-CoA <=> H2O + trans-Tetradec-2-enoyl-CoA  (cytosol)
   Genes: PP2136 or PP3283 or PP3491 or PP2217 or PP4066 or PP1412 or PP1845 or PP4030

550. 4-Carboxymuconolactone carboxy-lyase (RR02006)
   H+ + 2-Carboxy-2,5-dihydro-5-oxofuran-2-acetate <=> CO2 + 2-Oxo-2,3-dihydrofuran-5-acetate  (cytosol)
   Genes: PP1381 or PP3648

551. 2-Oxo-2,5-dihydrofuran-5-acetate delta3-delat2-isomerase (RR02374)
   2,5-Dihydro-5-oxofuran-2-acetate <=> 2-Oxo-2,3-dihydrofuran-5-acetate  (cytosol)
   Genes: PP3714

552. 4-Carboxymethylbut-3-en-4-olide enol-lactonohydrolase (IR01726)
   H2O + 2-Oxo-2,3-dihydrofuran-5-acetate => H+ + 3-Oxoadipate  (cytosol)
   Genes: PP1380

553. Palmitate:CoA ligase (AMP-forming) (RR00812)
   ATP + CoA + Palmitate <=> Pyrophosphate + AMP + Palmitoyl-CoA  (cytosol)
   Genes: PP4549 or PP3458 or PP4550

554. Palmitoyl-CoA:oxygen 2-oxidoreductase (IR00811)
   FAD + Palmitoyl-CoA => FADH2 + trans-Hexadec-2-enoyl-CoA  (cytosol)
   Genes: PP2437 or PP2793 or PP1893

555. (S)-3-Hydroxyhexadecanoyl-CoA hydro-lyase (RR04085)
   (S)-3-Hydroxyhexadecanoyl-CoA <=> H2O + trans-Hexadec-2-enoyl-CoA  (cytosol)
   Genes: PP2136 or PP3283 or PP3491 or PP2217 or PP4066 or PP1412 or PP1845 or PP4030

556. (S)-Hydroxyhexanoyl-CoA hydro-lyase (RR04095)
   (S)-Hydroxyhexanoyl-CoA <=> H2O + trans-Hex-2-enoyl-CoA  (cytosol)
   Genes: PP2136 or PP3283 or PP3491 or PP2217 or PP4066 or PP1412 or PP1845 or PP4030

557. Hexanoyl-CoA:NAD+ trans-2-oxidoreductase (RR04096)
   NAD+ + Hexanoyl-CoA <=> NADH + H+ + trans-Hex-2-enoyl-CoA  (cytosol)
   Genes: PP4948

558. 3-Isopropylmalate:NAD+ oxidoreductase (RR02468)
   NAD+ + 3-Isopropylmalate <=> NADH + H+ + 3-Carboxy-4-methyl-2-oxopentanoate  (cytosol)
   Genes: PP1988

559. 4-Methyl-2-oxopentanoate + CO2 >=<3-Carboxy-4-methyl-2-oxopentanoate (R) (IR08155)
   H+ + 3-Carboxy-4-methyl-2-oxopentanoate => CO2 + 4-Methyl-2-oxopentanoate  (cytosol)

560. L-Leucine:NAD+ oxidoreductase(deaminating) (RR00708)
   H2O + NAD+ + L-Leucine <=> NADH + H+ + 4-Methyl-2-oxopentanoate + NH4+  (cytosol)
   Genes: PP4617

561. 4-Methyl-2-oxopentanoate:NAD+ oxidoreductase(CoA-mehtylpropanoylating) (IR03777)
   NAD+ + CoA + 4-Methyl-2-oxopentanoate => NADH + CO2 + 3-Methylbutanoyl-CoA  (cytosol)
   Genes: PP4404 and PP4401 and PP4402 and PP4403

562. 3-Methylbutanoyl-CoA:(acceptor) 2,3-oxidoreductase (IR02277)
   FAD + 3-Methylbutanoyl-CoA => FADH2 + 3-Methylcrotonyl-CoA  (cytosol)
   Genes: PP2437 or PP2793 or PP4064

563. 3-Hydroxyisopentyl-CoA hydro-lyase (RR02299)
   3-Hydroxyisovaleryl-CoA <=> H2O + 3-Methylcrotonyl-CoA  (cytosol)
   Genes: PP2136 or PP3283 or PP3491 or PP2217 or PP4066 or PP1412 or PP1845 or PP4030

564. 3-Methylcrotonoyl-CoA:carbon-dioxide ligase (ADP-forming) (IR02300)
   ATP + HCO3- + 3-Methylcrotonyl-CoA => ADP + Orthophosphate + H+ + 3-Methylglutaconyl-CoA  (cytosol)
   Genes: PP4065 and PP4067

565. (S)-3-Hydroxy-3-methylglutaryl-CoA hydro-lyase (R) (IR05519)
   H2O + 3-Methylglutaconyl-CoA => (S)-3-Hydroxy-3-methylglutaryl-CoA  (cytosol)
   Genes: PP4066

566. (S)-3-Hydroxy-3-methylglutaryl-CoA acetoacetate-lyase (IR00832)
   (S)-3-Hydroxy-3-methylglutaryl-CoA => Acetyl-CoA + Acetoacetate  (cytosol)
   Genes: PP3540

567. 4-Methyl-2-oxopentanoate:lipoamide oxidoreductase(decarboxylatingand acceptor-2-methylpropanoylating) (IR00935)
   H+ + 4-Methyl-2-oxopentanoate + Lipoamide => CO2 + S-(3-Methylbutanoyl)-dihydrolipoamide  (cytosol)
   Genes: PP4404 and PP4401 and PP4402 and PP4403

568. ATP:nucleoside-diphosphate phosphatransferase (RR02032)
   ATP + H+ + dIDP <=> ADP + dITP  (cytosol)
   Genes: PP0849

569. ATP:polyphosphate phosphotransferase (RR00098)
   ATP + Pyrophosphate <=> ADP + Inorganic triphosphate  (cytosol)
   Genes: PP5217

570. Cobalt-precorrin 6 + NADPH + H+ >=< Cobalt-dihydro-precorrin 6 +NADP+ (RR03162)
   NADPH + H+ + Cobalt-precorrin 6 <=> NADP+ + Cobalt-dihydro-precorrin 6  (cytosol)
   Genes: PP4832

571. (S)-3-Hydroxydodecanoyl-CoA hydro-lyase (RR02322)
   (S)-3-Hydroxydodecanoyl-CoA <=> H2O + 2-trans-Dodecenoyl-CoA  (cytosol)
   Genes: PP2136 or PP3283 or PP3491 or PP2217 or PP4066 or PP1412 or PP1845 or PP4030

572. succinate dehyrdogenase (RR04368)
   FADH2 + Ubiquinone-8 <=> FAD + Ubiquinol-8  (cytosol)
   Genes: PP4190 and PP4191 and PP4192 and PP4193

573. Propanoate:CoA ligase (AMP-forming) (RR00827)
   ATP + 2 H+ + Propanoate <=> Pyrophosphate + Propinol adenylate  (cytosol)
   Genes: PP4702 or PP4487 or PP2351 or PP2213

574. D-Glucuronolactone lactonohydrolase (RR03664)
   H2O + D-Glucuronolactone <=> H+ + D-Glucuronate  (cytosol)

575. adenylate kinase (RR08879)
   ATP + AMP <=> 2 ADP  (cytosol)
   Genes: PP1506

576. NH4+-NH3 equilibration (RR09005)
   NH4+ <=> NH3 + H+  (cytosol)

577. Itaconate:CoA ligase (ADP-forming) (RR01349)
   ATP + CoA + 3 H+ + Itaconate <=> ADP + Orthophosphate + Itaconyl-CoA  (cytosol)
   Genes: PP4185 and PP4186

578. D-galactarate hydro-lyase (RR03004)
   D-Galactarate <=> H2O + 5-Dehydro-4-deoxy-D-glucarate  (cytosol)
   Genes: PP3601

579. 5-Dehydro-4-deoxy-D-glucarate hydro-lyase (decarboxylating) (RR01269)
   2 H+ + 5-Dehydro-4-deoxy-D-glucarate <=> H2O + CO2 + 2,5-Dioxopentanoate  (cytosol)
   Genes: PP3599

580. D-Glucarate hydro-lyase (RR01594)
   D-Glucarate <=> H2O + 5-Dehydro-4-deoxy-D-glucarate  (cytosol)
   Genes: PP4757

581. L-Valine:NAD+ oxidoreductase(deaminating) (RR03658)
   H2O + NAD+ + L-Valine <=> NADH + H+ + 3-Methyl-2-oxobutanoate + NH4+  (cytosol)
   Genes: PP4617

582. 3-Methyl-2-oxobutanoate:NAD+ oxidoreductase(CoA-mehtylpropanoylating) (IR00764)
   NAD+ + CoA + 3-Methyl-2-oxobutanoate => NADH + CO2 + 2-Methylpropanoyl-CoA  (cytosol)
   Genes: PP4404 and PP4401 and PP4402 and PP4403

583. 2-Methylpropanoyl-CoA:(acceptor) 2,3-oxidoreductase (IR01534)
   FAD + 2-Methylpropanoyl-CoA => FADH2 + 2-Methylprop-2-enoyl-CoA  (cytosol)
   Genes: PP2437 or PP2793

584. (S)-3-Hydroxyisobutyryl-CoA hydro-lyase (IR02357)
   H2O + 2-Methylprop-2-enoyl-CoA => (S)-3-Hydroxyisobutyryl-CoA  (cytosol)
   Genes: PP2136 or PP3283 or PP3491 or PP2217 or PP4066 or PP1412 or PP1845 or PP4030

585. (S)-3-Hydroxyisobutyryl-CoA hydrolase (IR04182)
   H2O + (S)-3-Hydroxyisobutyryl-CoA => CoA + (S)-3-Hydroxyisobutyrate  (cytosol)

586. 3-Hydroxy-2-methylpropanoate:NAD+ oxidoreductase (RR04183)
   NAD+ + (S)-3-Hydroxyisobutyrate <=> NADH + H+ + (S)-Methylmalonate semialdehyde  (cytosol)
   Genes: PP2136 or PP4666 or PP2047 or PP0302 or PP2214 or PP1143

587. (S)-Methylmalonate semialdehyde:NAD+ oxidoreductase(CoA-propanoylating) (IR00589)
   NAD+ + CoA + (S)-Methylmalonate semialdehyde => NADH + CO2 + H+ + Propanoyl-CoA  (cytosol)
   Genes: PP0597 or PP4667

588. (S)-Methylmalonate semialdehyde:NAD+ oxidoreductase (IR03961)
   H2O + NAD+ + (S)-Methylmalonate semialdehyde => NADH + H+ + Methylmalonate  (cytosol)
   Genes: PP5278 or PP2589 or PP2680 or PP5258 or PP3463 or PP0545 or PP2694

589. 2-Deoxy-D-ribose 5-phosphate + ADP >=< Deoxyribose + ATP (RR01593)
   ADP + H+ + 2-Deoxy-D-ribose 5-phosphate <=> ATP + Deoxyribose  (cytosol)
   Genes: PP2458

590. 4-(phosphonooxy)threonine:NAD oxidoreductase (RR03182)
   NAD+ + H+ + O-Phospho-4-hydroxy-L-threonine <=> NADH + CO2 + 3-Amino-2-oxopropyl phosphate  (cytosol)
   Genes: PP0402

591. Pyridoxine:oxygen oxidoreductase (deaminating) (RR00942)
   Oxygen + Pyridoxine <=> H2O2 + Pyridoxal  (cytosol)
   Genes: PP1129

592. Pyridoxamine:oxygen oxidoreductase (deaminating) (RR00941)
   H2O + Oxygen + Pyridoxamine <=> H2O2 + Pyridoxal + NH4+  (cytosol)
   Genes: PP1129

593. ATP:pyridoxal 5'-phosphotransferase (IR03497)
   ATP + Pyridoxal => ADP + Pyridoxal phosphate + H+  (cytosol)
   Genes: PP5357

594. Pyridoxine 5-phosphate:oxygen oxidoreductase (deaminating) (RR00142)
   Oxygen + Pyridoxine phosphate <=> Pyridoxal phosphate + H2O2  (cytosol)
   Genes: PP1129

595. L-Homoserine:NAD+ oxidoreductase (RR00987)
   NAD+ + L-Homoserine <=> NADH + H+ + L-Aspartate 4-semialdehyde  (cytosol)
   Genes: PP1470 or PP0664

596. 5-Methylcytosine aminohydrolase (RR00853)
   H2O + H+ + 5-Methylcytosine <=> Thymine + NH4+  (cytosol)
   Genes: PP1100 or PP3189

597. (S)-Hydroxyoctanoyl-CoA hydro-lyase (RR04092)
   (S)-Hydroxyoctanoyl-CoA <=> H2O + trans-Oct-2-enoyl-CoA  (cytosol)
   Genes: PP2136 or PP3283 or PP3491 or PP2217 or PP4066 or PP1412 or PP1845 or PP4030

598. ATP:nucleoside-diphosphate phosphatransferase (RR00420)
   ATP + IDP <=> ADP + ITP  (cytosol)
   Genes: PP0849

599. NADPH:NAD+ oxidoreductase (B-specific) (RR00079)
   NAD+ + NADPH <=> NADH + NADP+  (cytosol)
   Genes: PP0155 or PP2151

600. 3,4-Dihydroxyphenylethyleneglycol:NAD+ oxidoreductase (RR04152)
   NAD+ + 3,4-Dihydroxyphenylethyleneglycol <=> NADH + H+ + 3,4-Dihydroxymandelaldehyde  (cytosol)
   Genes: PP1616 or PP3839

601. ATP:nucleoside-diphosphate phosphatransferase (RR00170)
   ATP + GDP <=> ADP + GTP  (cytosol)
   Genes: PP0849

602. ATP:nicotinamide-nucleotide adenylyltransferase (RR00099)
   ATP + H+ + Nicotinamide D-ribonucleotide <=> NAD+ + Pyrophosphate  (cytosol)
   Genes: PP4810

603. 2,5-Dihydro-5-oxofuran-2-acetate lyase (decyclizing) (RR02215)
   H+ + 2,5-Dihydro-5-oxofuran-2-acetate <=> cis,cis-Muconate  (cytosol)
   Genes: PP3715

604. Dihydrolipoamide:NAD+ oxidoreductase (RR00931)
   NAD+ + Dihydrolipoamide <=> NADH + H+ + Lipoamide  (cytosol)
   Genes: PP4187 or PP5366 or PP4404

605. 3-Methyl-2-oxopentanoate:lipoamide oxidoreductase(decarboxylatingand acceptor-2-methylpropanoylating) (IR02358)
   Lipoamide + 3-Methyl-2-oxopentanoate => CO2 + S-(2-Methylbutanoyl)-dihydrolipoamide  (cytosol)
   Genes: PP4404 and PP4401 and PP4402 and PP4403

606. HCO3 equilibration reaction (RR08916)
   H2O + CO2 <=> H+ + HCO3-  (cytosol)

607. ATP:sulfate adenylyltransferase (RR04161)
   ATP + H+ + Selenate <=> Pyrophosphate + Adenylylselenate  (cytosol)
   Genes: PP1304 and PP1303

608. Isocitrate:NADP+ oxidoreductase (decarboxylating) (RR01070)
   NADP+ + 2 H+ + Isocitrate <=> NADPH + Oxalosuccinate  (cytosol)
   Genes: PP4012 and PP4011

609. Cobalt-precorrin 8 >=< Cobyrinate (RR03164)
   Cobalt-precorrin 8 <=> Cobyrinate  (cytosol)
   Genes: PP4828

610. beta-Aminopropion aldehyde:NAD+ oxidoreductase (IR00559)
   H2O + NAD+ + beta-Aminopropion aldehyde => NADH + H+ + beta-Alanine  (cytosol)
   Genes: PP5278 or PP2589 or PP2680 or PP5258 or PP3463 or PP0545 or PP2694

611. Quinate:NAD+ 5-oxidoreductase (IR01049)
   NAD+ + Quinate => NADH + H+ + 3-Dehydroquinate  (cytosol)

612. Butanoyl-CoA:oxygen 2-oxidoreductase (IR00737)
   FAD + Butanoyl-CoA => Crotonoyl-CoA + FADH2  (cytosol)
   Genes: PP2437 or PP2793 or PP4948

613. N-Carbamoyl-beta-alanine amidohydrolase (IR00560)
   H2O + 2 H+ + 3-Ureidopropionate => CO2 + beta-Alanine + NH4+  (cytosol)
   Genes: PP0614 or PP4034

614. Carbonic acid hydro-lyase (R) (IR04473)
   H2O + CO2 => Carbonic acid  (cytosol)
   Genes: PP0100

615. N4-Acetylaminobutanal:NAD+ oxidoreductase (IR04171)
   H2O + NAD+ + N4-Acetylaminobutanal => NADH + H+ + 4-Acetamidobutanoate  (cytosol)
   Genes: PP5278 or PP2589 or PP2680 or PP5258 or PP3463 or PP0545 or PP2694

616. Chitobiose + H2O >=< 2 N-Acetyl-D-glucosamine (IR00015)
   H2O + Chitobiose => 2 N-Acetyl-D-glucosamine  (cytosol)
   Genes: PP2145

617. Tetradecanoyl-CoA:(acceptor) 2,3-oxidoreductase (IR02236)
   FAD + Tetradecanoyl-CoA => FADH2 + trans-Tetradec-2-enoyl-CoA  (cytosol)
   Genes: PP2437 or PP2793 or PP1893

618. 3-Butyn-1-al + PQQH2 >=< 3-Butyn-1-ol + PQQ (R) (IR07019)
   PQQ + 3-Butyn-1-ol => PQQH2 + 3-Butyn-1-al  (cytosol)
   Genes: PP2674

619. 3-Butyn-1-al:NAD+ oxidoreductase (IR02640)
   H2O + NAD+ + 3-Butyn-1-al => NADH + H+ + 3-Butynoate  (cytosol)
   Genes: PP5278 or PP2589 or PP2680 or PP5258 or PP3463 or PP0545 or PP2694

620. atp consumption proxy (IR08984)
   H2O + ATP => ADP + Orthophosphate + H+  (cytosol)

621. D-Gluconate:(acceptor) 2-oxidoreductase (IR00966)
   FAD + D-Gluconic acid => 2-Dehydro-D-gluconate + FADH2  (cytosol)
   Genes: PP3382 and PP3384 and PP3383

622. 2-keto-gluconokinase (IR09308)
   ATP + 2-Dehydro-D-gluconate => ADP + H+ + 6-Phospho-2-dehydro-D-gluconate  (cytosol)
   Genes: PP3378

623. 2-Keto-gluconate-6-phosphate hydrogenase (IR09309)
   NADPH + H+ + 6-Phospho-2-dehydro-D-gluconate => NADP+ + 6-Phospho-D-gluconate  (cytosol)
   Genes: PP3376 or PP1261

624. 6-Phospho-D-gluconate:NADP+ 2-oxidoreductase (decarboxylating) (IR03690)
   NADP+ + 6-Phospho-D-gluconate => NADPH + CO2 + D-Ribulose 5-phosphate  (cytosol)
   Genes: PP4043

625. 6-Phospho-D-gluconate hydro-lyase (IR01115)
   6-Phospho-D-gluconate => H2O + 2-Dehydro-3-deoxy-6-phospho-D-gluconate  (cytosol)
   Genes: PP1010

626. (3R)-beta-Leucine:NAD+ oxidoreductase(deaminating) (IR02216)
   H2O + NAD+ + (3R)-beta-Leucine => NADH + NH4+ + 3-Oxo-4-methylpentanoate  (cytosol)
   Genes: PP4617

627. sn-Glycero-3-phosphocholine glycerophosphohydrolase (IR00662)
   H2O + sn-Glycero-3-phosphocholine => H+ + sn-Glycerol 3-phosphate + Choline  (cytosol)
   Genes: PP2152

628. 4-Hydroxybenzoate,NADH:oxygen oxidoreductase (3-hydroxylating) (IR03632)
   NADPH + Oxygen + H+ + 4-Hydroxybenzoate => H2O + NADP+ + 3,4-Dihydroxybenzoate  (cytosol)
   Genes: PP3537

629. ATP:shikimate 3-phosphotransferase (IR01357)
   ATP + Shikimate => ADP + H+ + Shikimate 3-phosphate  (cytosol)
   Genes: PP5079

630. L-Histidinol-phosphate phosphohydrolase (IR03879)
   H2O + L-Histidinol phosphate => Orthophosphate + L-Histidinol  (cytosol)

631. L-Histidinol:NAD+ oxidoreductase (IR03610)
   H2O + 2 NAD+ + L-Histidinol => 2 NADH + 3 H+ + L-Histidine  (cytosol)
   Genes: PP0966

632. L-Histidine carboxy-lyase (IR03617)
   L-Histidine => CO2 + 1H-Imidazole-4-ethanamine  (cytosol)
   Genes: PP2552